MNXR120995: reaction in the MetaNetX namespace

Reaction: an electron-transfer quinol (MNXM162252) + (+)-dehydrodiconiferyl acid ketone (MNXM162512) = (+)-dehydrodiconiferyl acid (MNXM162510) + an electron-transfer quinone (MNXM2824)
Mass and charge balanced.
Compounds:
- an electron-transfer quinol (MNXM162252; metacycM:ETR-Quinols), C6H2O2*4, charge 0, SMILES [*]C1=C([*])C(O)=C([*])C([*])=C1O
- (+)-dehydrodiconiferyl acid ketone (MNXM162512; chebi:131936), C20H17O7, charge -1, SMILES COC1=CC([C@H]2OC3=C(OC)C=C(/C=C/C(=O)[O-])C=C3[C@@H]2C=O)=CC=C1O
- (+)-dehydrodiconiferyl acid (MNXM162510; chebi:131937), C20H19O7, charge -1, SMILES COC1=CC([C@H]2OC3=C(OC)C=C(/C=C/C(=O)[O-])C=C3[C@@H]2CO)=CC=C1O
- an electron-transfer quinone (MNXM2824; metacycM:ETR-Quinones), C6O2*4, charge 0, SMILES [*]C1=C([*])C(=O)C([*])=C([*])C1=O

The same reaction in each source database:
- MetaCyc RXN-17550: (+)-dehydrodiconiferyl acid + an electron-transfer quinone => (+)-dehydrodiconiferyl acid aldehyde + an electron-transfer quinol
- ModelSEED rxn42419: ETR-Quinones + (+)-DCA-C = ETR-Quinols + (+)-DCA-CL
